A biochemical reaction

Equation
4-Hydroxybutanoic acid + ATP + CoA <=> 4-Hydroxybutyryl-CoA + AMP + Diphosphate

Compounds
- ATP (C00002, C10H16N5O13P3)
- CoA (C00010, C21H36N7O16P3S)
- Diphosphate (C00013, H4P2O7)
- AMP (C00020, C10H14N5O7P)
- 4-Hydroxybutanoic acid (C00989, C4H8O3)
- 4-Hydroxybutyryl-CoA (C11062, C25H42N7O18P3S)

Substrate-product pairs
- CoA / 4-Hydroxybutyryl-CoA (RC00004)
- 4-Hydroxybutanoic acid / 4-Hydroxybutyryl-CoA (RC00014)

Pathways
- Other carbon fixation pathways (map00720)
- Metabolic pathways (map01100)
- Microbial metabolism in diverse environments (map01120)
- Carbon metabolism (map01200)

Modules
- Dicarboxylate-hydroxybutyrate cycle (M00374)
- Hydroxypropionate-hydroxybutylate cycle (M00375)

This reaction is 4-hydroxybutanoate:CoA ligase (AMP-forming).
KEGG reaction R09279

Enzymes
- 4-hydroxybutyrate---CoA ligase (AMP-forming) (EC 6.2.1.40)

Orthologs
- 4-hydroxybutyrate---CoA ligase (AMP-forming) (K14466)
- 4-hydroxybutyrate---CoA ligase (AMP-forming) (4hbl, K14467)
- 4-hydroxybutyrate---CoA ligase (AMP-forming) (K18861)
- 4-hydroxybutyrate---CoA ligase (AMP-forming) (K25774)

Cross-references
- RHEA: 23131
